iND750: Sphingolipid Metabolism
Organism: Saccharomyces cerevisiae S288C
37 reactions and 14 genes.

reaction | equation | compartment | EC | gene rule | PMID
SERPT: Serine C palmitoyltransferase | H+ + Palmitoyl-CoA (n-C16:0CoA) + L-Serine -> 3 Dehydrosphinganine + CO2 + CoA | cytosol | 2.3.1.50 | LCB2 [YDR062W] and LCB1 [YMR296C] | -
3DSPHR: 3 Dehydrosphinganine reductase | 3 Dehydrosphinganine + H+ + NADPH -> NADP+ + Sphinganine | cytosol | 1.1.1.102 | TSC10 [YBR265W] | -
SLCBK1: Sphingolipid long chain base kinase  sphinganine | ATP + Sphinganine -> ADP + H+ + Sphinganine 1 phosphate | cytosol | 2.7.1.91 | LCB5 [YLR260W] or LCB4 [YOR171C] | -
SBPP1: Sphinganine 1-phosphate phosphatase | H2O + Sphinganine 1 phosphate -> Phosphate + Sphinganine | cytosol | 3.1.3.4, 3.1.3.- | LCB3 [YJL134W] or YSR3 [YKR053C] | -
CERS124: Ceramide 1 synthase  24C | Sphinganine + Tetracosanoyl CoA n C240CoA -> Ceramide 1 Sphinganinen C240 + CoA + H+ | cytosol | - | - | -
IPCS124_SC: Inositol phosphorylceramide synthase  ceramide 1  24C   yeast specific | Ceramide 1 Sphinganinen C240 + 0.01 Phosphatidyl 1D myo inositol yeast specific -> 0.01 1 2 Diacylglycerol yeast specific + 0.01 Inositol phosphorylceramide ceramide 1 24C yeast specific | cytosol | - | AUR1 [YKL004W] | -
MIPCS124_SC: Mannose inositiol phophorylceramide synthase  ceramide 1  24C   yeast specific | GDP-D-mannose + 0.01 Inositol phosphorylceramide ceramide 1 24C yeast specific -> GDP + H+ + 0.01 Mannose inositol phosphorylceramide ceramide 1 24C yeast specific | cytosol | - | CSG2 [YBR036C] or SUR1 [YPL057C] | -
MIP2CS124_SC: Mannose  inositol P 2 ceramide synthase  ceramide 1  24C   yeast specific | 0.01 Mannose inositol phosphorylceramide ceramide 1 24C yeast specific + 0.01 Phosphatidyl 1D myo inositol yeast specific -> 0.01 1 2 Diacylglycerol yeast specific + 0.01 Mannose inositol P 2 ceramide ceramide 1 24C yeast specific | cytosol | - | IPT1 [YDR072C] | -
CERH124_copy1: Ceramide 1 hydroxylase  24C | Ceramide 1 Sphinganinen C240 + H+ + NADPH + O2 -> Ceramide 2 Phytosphingosinen C240 + H2O + NADP+ | cytosol | - | SUR2 [YDR297W] | -
IPCS224_SC: Inositol phosphorylceramide synthase  ceramide 2  24C   yeast specific | Ceramide 2 Phytosphingosinen C240 + 0.01 Phosphatidyl 1D myo inositol yeast specific -> 0.01 1 2 Diacylglycerol yeast specific + 0.01 Inositol phosphorylceramide ceramide 2 24C yeast specific | cytosol | - | AUR1 [YKL004W] | -
MIPCS224_SC: Mannose inositol phosphorylceramide synthase  ceramide 2  24C   yeast specific | GDP-D-mannose + 0.01 Inositol phosphorylceramide ceramide 2 24C yeast specific -> GDP + H+ + 0.01 Mannose inositol phosphorylceramide ceramide 2 24C yeast specific | cytosol | - | CSG2 [YBR036C] or SUR1 [YPL057C] | -
MIP2CS224_SC: Mannose  inositol P 2 ceramide synthase  ceramide 2  26C   yeast specific | 0.01 Mannose inositol phosphorylceramide ceramide 2 24C yeast specific + 0.01 Phosphatidyl 1D myo inositol yeast specific -> 0.01 1 2 Diacylglycerol yeast specific + 0.01 Mannose inositol P 2 ceramide ceramide 2 24C yeast specific | cytosol | - | IPT1 [YDR072C] | -
CERS324: Ceramide 3 synthase  24C | Ceramide 2 Phytosphingosinen C240 + H+ + NADPH + O2 -> Ceramide 3 Phytosphingosinen C240OH + H2O + NADP+ | cytosol | - | SCS7 [YMR272C] | -
IPCS324_SC: Inositol phosphorylceramide synthase  ceramide 3  24C   yeast specific | Ceramide 3 Phytosphingosinen C240OH + 0.01 Phosphatidyl 1D myo inositol yeast specific -> 0.01 1 2 Diacylglycerol yeast specific + 0.01 Inositol phosphorylceramide ceramide 3 24C yeast specific | cytosol | - | AUR1 [YKL004W] | -
MIPCS324_SC: Mannose inositol phosphorylceramide synthase  ceramide 3  24C   yeast specific | GDP-D-mannose + 0.01 Inositol phosphorylceramide ceramide 3 24C yeast specific -> GDP + H+ + 0.01 Mannose inositol phosphorylceramide ceramide 3 24C yeast specific | cytosol | - | CSG2 [YBR036C] or SUR1 [YPL057C] | -
MIP2CS324_SC: Mannose  inositol P 2 ceramide synthase  ceramide 3  24C   yeast specific | 0.01 Mannose inositol phosphorylceramide ceramide 3 24C yeast specific + 0.01 Phosphatidyl 1D myo inositol yeast specific -> 0.01 1 2 Diacylglycerol yeast specific + 0.01 Mannose inositol P 2 ceramide ceramide 3 24C yeast specific | cytosol | - | IPT1 [YDR072C] | -
CERH124_copy2: Ceramide 1 hydroxylase  24C | Ceramide 1 Sphinganinen C240 + H+ + NADPH + O2 -> Ceramide 2 Phytosphingosinen C240 + H2O + NADP+ | cytosol | - | SCS7 [YMR272C] | -
CERS126: Ceramide 1 synthase  26C | Hexacosanoyl CoA n C260CoA + Sphinganine -> Ceramide 1 Sphinganinen C260 + CoA + H+ | cytosol | - | - | -
IPCS126_SC: Inositol phosphorylceramide synthase  ceramide 1  26C   yeast specific | Ceramide 1 Sphinganinen C260 + 0.01 Phosphatidyl 1D myo inositol yeast specific -> 0.01 1 2 Diacylglycerol yeast specific + 0.01 Inositol phosphorylceramide ceramide 1 26C yeast specific | cytosol | - | AUR1 [YKL004W] | -
MIPCS126_SC: Mannose inositol phosphorylceramide synthase  ceramide 1  26C   yeast specific | GDP-D-mannose + 0.01 Inositol phosphorylceramide ceramide 1 26C yeast specific -> GDP + H+ + 0.01 Mannose inositol phosphorylceramide ceramide 1 26C yeast specific | cytosol | - | SUR1 [YPL057C] or CSG2 [YBR036C] | -
MIP2CS126_SC: Mannose  inositol P 2 ceramide synthase  ceramide 1  26C   yeast specific | 0.01 Mannose inositol phosphorylceramide ceramide 1 26C yeast specific + 0.01 Phosphatidyl 1D myo inositol yeast specific -> 0.01 1 2 Diacylglycerol yeast specific + 0.01 Mannose inositol P 2 ceramide ceramide 1 26C yeast specific | cytosol | - | IPT1 [YDR072C] | -
CERH126_copy1: Ceramide 1 hydroxylase  26C | Ceramide 1 Sphinganinen C260 + H+ + NADPH + O2 -> Ceramide 2 Phytosphingosinen C260 + H2O + NADP+ | cytosol | - | SUR2 [YDR297W] | -
IPCS226_SC: Inositol phosphoryceramide synthase  ceramide 2  26C   yeast specific | Ceramide 2 Phytosphingosinen C260 + 0.01 Phosphatidyl 1D myo inositol yeast specific -> 0.01 1 2 Diacylglycerol yeast specific + 0.01 Inositol phosphorylceramide ceramide 2 26C yeast specific | cytosol | - | AUR1 [YKL004W] | -
MIPCS226_SC: Mannose inositol phosphorylceramide synthase  ceramide 2  26C   yeast specific | GDP-D-mannose + 0.01 Inositol phosphorylceramide ceramide 2 26C yeast specific -> GDP + H+ + 0.01 Mannose inositol phosphorylceramide ceramide 2 26C yeast specific | cytosol | - | SUR1 [YPL057C] or CSG2 [YBR036C] | -
MIP2CS226_SC: Mannose  inositol P 2 ceramide synthase  ceramide 2  24C   yeast specific | 0.01 Mannose inositol phosphorylceramide ceramide 2 26C yeast specific + 0.01 Phosphatidyl 1D myo inositol yeast specific -> 0.01 1 2 Diacylglycerol yeast specific + 0.01 Mannose inositol P 2 ceramide ceramide 2 26C yeast specific | cytosol | - | IPT1 [YDR072C] | -
CERS326: Ceramide 3 synthase  26C | Ceramide 2 Phytosphingosinen C260 + H+ + NADPH + O2 -> Ceramide 3 Phytosphingosinen C260OH + H2O + NADP+ | cytosol | - | SCS7 [YMR272C] | -
IPCS326_SC: Inositol phosphorylceramide synthase  ceramide 3  26C   yeast specific | Ceramide 3 Phytosphingosinen C260OH + 0.01 Phosphatidyl 1D myo inositol yeast specific -> 0.01 1 2 Diacylglycerol yeast specific + 0.01 Inositol phosphorylceramide ceramide 3 26C yeast specific | cytosol | - | AUR1 [YKL004W] | -
MIPCS326_SC: Mannose inositol phosphorylceramide synthase  ceramide 3  26C   yeast specific | GDP-D-mannose + 0.01 Inositol phosphorylceramide ceramide 3 26C yeast specific -> GDP + H+ + 0.01 Mannose inositol phosphorylceramide ceramide 3 26C | cytosol | - | CSG2 [YBR036C] or SUR1 [YPL057C] | -
MIP2CS326_SC: Mannose  inositol P 2 ceramide synthase  ceramide 3  26C   yeast specific | 0.01 Mannose inositol phosphorylceramide ceramide 3 26C + 0.01 Phosphatidyl 1D myo inositol yeast specific -> 0.01 1 2 Diacylglycerol yeast specific + 0.01 Mannose inositol P 2 ceramide ceramide 3 26C yeast specific | cytosol | - | IPT1 [YDR072C] | -
CERH126_copy2: Ceramide 1 hydroxylase  26C | Ceramide 1 Sphinganinen C260 + H+ + NADPH + O2 -> Ceramide 2 Phytosphingosinen C260 + H2O + NADP+ | cytosol | - | SCS7 [YMR272C] | -
PSPHS: Phytosphingosine synthesis | H+ + NADPH + O2 + Sphinganine -> H2O + NADP+ + Phytosphingosine | cytosol | 1.14.13.169 | SUR2 [YDR297W] | -
SLCBK2: Sphingolipid long chain base kinase  phytosphingosine | ATP + Phytosphingosine -> ADP + H+ + Phytosphingosine 1 phosphate | cytosol | 2.7.1.91 | LCB4 [YOR171C] or LCB5 [YLR260W] | -
SBPP2 | H2O + Phytosphingosine 1 phosphate -> Phosphate + Phytosphingosine | cytosol | 3.1.3 | YSR3 [YKR053C] or LCB3 [YJL134W] | -
CERS224: Ceramide 2 synthase  24C | Phytosphingosine + Tetracosanoyl CoA n C240CoA -> Ceramide 2 Phytosphingosinen C240 + CoA + H+ | cytosol | - | - | -
CERS226: Ceramide 2 synthase  26C | Hexacosanoyl CoA n C260CoA + Phytosphingosine -> Ceramide 2 Phytosphingosinen C260 + CoA + H+ | cytosol | - | - | -
PSPHPL: Phytosphingosine phosphate lyase | Phytosphingosine 1 phosphate -> 2 Hydroxy hexadecanal + Ethanolamine phosphate | cytosol | 4.1.2.27 | DPL1 [YDR294C] | -
SPHPL: Sphinganine phosphate lyase | Sphinganine 1 phosphate -> Ethanolamine phosphate + Hexadecanal | cytosol | 4.1.2.27 | DPL1 [YDR294C] | -